# NET1

Organism: Saccharomyces cerevisiae S288C
Source: Gene Ontology annotations (SGD)

Repressed targets (1):
- CDC14 (S000001924), phosphoprotein phosphatase CDC14: target of protein phosphatase inhibitor activity, direct assay, PMID 10219244

Regulator gene: S000003612, Net1p
